6-methylpretetramide,NADPH:oxygen oxidoreductase (4-hydroxylating)
KEGG reaction R05463

Equation:
6-Methylpretetramide + NADPH + Oxygen + H+ <=> 4-Hydroxy-6-methylpretetramide + NADP+ + H2O

Compounds:
H2O (C00001, H2O)
NADPH (C00005, C21H30N7O17P3)
NADP+ (C00006, C21H29N7O17P3)
Oxygen (C00007, O2)
H+ (C00080, H)
4-Hydroxy-6-methylpretetramide (C06628, C20H15NO7)
6-Methylpretetramide (C06629, C20H15NO6)

Substrate-product pairs:
NADPH / NADP+ (RC00001)
4-Hydroxy-6-methylpretetramide / 6-Methylpretetramide (RC00236)

Pathways:
Tetracycline biosynthesis (map00253)
Biosynthesis of type II polyketide products (map01057)
Metabolic pathways (map01100)
Biosynthesis of secondary metabolites (map01110)

Modules:
Tetracycline/oxytetracycline biosynthesis, pretetramide => tetracycline/oxytetracycline (M00780)
Chlortetracycline biosynthesis, pretetramide => chlortetracycline (M00823)

Enzymes:
6-methylpretetramide 4-monooxygenase (EC 1.14.13.232)

Orthologs:
6-methylpretetramide 4-monooxygenase (oxyE, K14253)

Comment:
subsequently R05462

Cross-references:
RHEA: 50011

References:
Pickens LB and Tang Y. Oxytetracycline biosynthesis. J Biol Chem 285:27509-15 (2010) PMID:20522541
Wang P et al. Identification of OxyE as an ancillary oxygenase during tetracycline biosynthesis. Chembiochem 10:1544-50 (2009) PMID:19472250
Zhang W et al. Identifying the minimal enzymes required for anhydrotetracycline biosynthesis. J Am Chem Soc 130:6068-9 (2008) PMID:18422316
